Thiamine diphosphate biosynthesis in Caldicellulosiruptor bescii (strain ATCC BAA-1888 / DSM 6725 / KCTC 15123 / Z-1320) (Anaerocellum thermophilum)

Class: Cofactor biosynthesis

Sub-pathway: thiamine phosphate from 4-amino-2-methyl-5-diphosphomethylpyrimidine and 4-methyl-5-(2-phosphoethyl)-thiazole
Step 1 of 1: Thiamine-phosphate synthase, gene thiE (Athe_0372), UniProt B9MN52, EC 2.5.1.3
  2-[(2R,5Z)-2-carboxy-4-methylthiazol-5(2H)-ylidene]ethyl phosphate + 4-amino-2-methyl-5-(diphosphooxymethyl)pyrimidine + 2 H(+) = thiamine phosphate + CO2 + diphosphate [RHEA:47844]
  2-(2-carboxy-4-methylthiazol-5-yl)ethyl phosphate + 4-amino-2-methyl-5-(diphosphooxymethyl)pyrimidine + 2 H(+) = thiamine phosphate + CO2 + diphosphate [RHEA:47848]
  4-methyl-5-(2-phosphooxyethyl)-thiazole + 4-amino-2-methyl-5-(diphosphooxymethyl)pyrimidine + H(+) = thiamine phosphate + diphosphate [RHEA:22328]
  Cofactors: Mg(2+)
  Function: Condenses 4-methyl-5-(beta-hydroxyethyl)thiazole monophosphate (THZ-P) and 2-methyl-4-amino-5-hydroxymethyl pyrimidine pyrophosphate (HMP-PP) to form thiamine monophosphate (TMP).
  Evidence for the pathway: by sequence model
